hydroxymaprotilin
organism not stated, Comparative Toxicogenomics Database, MeSH C027299

Interactions in context:
- hydroxymaprotilin promotes the reaction [Phenylephrine binds to ADRA1A protein] (PMID 2158798)
